Heme A synthase (gene CTAA, UniProt Q2GCS4, HMDBP14060); also called HAS, Cytochrome aa3-controlling protein

Organism: Ehrlichia sennetsu str. Miyayama
EC: 1.17.99.9
Specific function: Catalyzes the oxidation of the C8 methyl side group on heme O porphyrin ring into a formyl group.
Domains: COX15-CtaA (PF02628)

Pathways:
Biosynthesis of cofactors (map01240); Biosynthesis of secondary metabolites (map01110); heme A biosynthesis; Oxidative phosphorylation (map00190); Porphyrin and chlorophyll metabolism (map00860); Two-component system (map02020)

Gene Ontology:
Biological process: heme a biosynthetic process
Cellular component: integral to membrane; plasma membrane
Molecular function: oxidoreductase activity, acting on the CH-CH group of donors

References:
PMID 16482227